# mmu-miR-188-3p

Organism: Mus musculus
Source: miRTarBase
Content: experimentally tested microRNA to target interactions; genes are those of the organism named

Repressed targets with strong evidence (1):
- Atg7 (autophagy related 7): Luciferase reporter assay; PMID 25858075

Weak evidence from HITS-CLIP, PMID 21258322 (10):
- Btrc (beta-transducin repeat containing protein)
- Fzd5 (frizzled class receptor 5)
- Gda (guanine deaminase)
- Kbtbd11 (kelch repeat and BTB (POZ) domain containing 11)
- Nfkbia (nuclear factor of kappa light polypeptide gene enhancer in B cells inhibitor, alpha)
- Rdh13 (retinol dehydrogenase 13 (all-trans and 9-cis))
- Trim71 (tripartite motif-containing 71)
- Wdr25 (WD repeat domain 25)
- Zfp970 (zinc finger protein 970)
- Zfp971 (zinc finger protein 971)

Weak evidence from HITS-CLIP, PMID 23142080 (4):
- Med13l (mediator complex subunit 13-like)
- Mnt (max binding protein)
- Oxct1 (3-oxoacid CoA transferase 1)
- Rnf185 (ring finger protein 185)

Weak evidence from HITS-CLIP, PMID 23597149 (1):
Mob3c

Weak evidence from HITS-CLIP, PMID 25083871 (3):
Haus2, Mnat1, Tshz3
